Schematic representation of the BH4 recycling pathway and eNOS coupling
Synthesis and recycling of tetrahydrobiopterin in endothelial function and vascular disease. Mark J. Crabtree, et al. Nitric Oxide. ;25(2):81-88. PMC5357050, Fig. 3

Schematic representation of the BH4 recycling pathway and eNOS coupling. BH4 is synthesised de novo from GTP via a series of reactions involving GTPCH, 6-pyruvoyl-tetrahydropterin synthase and sepiapterin reductase (– – –). DHFR can regenerate BH4 from BH2 as part of the recycling pathway. Both BH4 and BH2 bind eNOS with equal affinity, altering the ‘balance’ between NO and superoxide production by eNOS: BH4 bound eNOS produces NO while BH2 bound eNOS promotes uncoupling and eNOS-derived superoxide rather than NO.

Text mining of the figure suggests these Homo sapiens genes: NOS3, DHFR, MTX1
